Main mechanisms by which active skeletal muscle can impact the brain
Molecular Mechanisms Underlying the Beneficial Effects of Exercise on Brain Function and Neurological Disorders. Kévin Nay, et al. Int J Mol Sci. 2021 Apr;22(8):4052. PMC8070923, F2

Main mechanisms by which active skeletal muscle can impact the brain. (1) Cathepsin B transcription is upregulated in brain and skeletal muscle, and its concentration increases in the blood in response to exercise. Cathepsin B is able to cross the BBB and may induce BDNF transcription in hippocampal neurons. (2) During exercise, glycolysis converts glucose into pyruvate to produce ATP. Lactate is produced from this reaction and accumulates in the blood. Lactate can cross the BBB and activate the PGC1α/FNDC5 signalling pathway and promote BDNF expression. (3) Exercise increases the release of irisin into the circulation. Irisin can cross the BBB and/or trigger several signalling pathways (including the cAMP/PKA/CREB) to activate BDNF production. (4) Kynurenine aminotransferases are increased in ‘trained’ skeletal muscles. These enzymes convert Kyn into kynurenic acid (KynA). Consequently, peripheral Kyn-to-KynA conversion is increased and prevents the accumulation of Kyn and its related neurotoxic metabolites (3-hydroxykynurenine or quinolinic acid) in the brain.

Automatic matches of the figure's words to Homo sapiens gene names (unchecked): FNDC5, SIRT1, BDNF
